Curated chemical-gene interactions, Comparative Toxicogenomics Database
Organism: Ovis aries

Interactions in context:
- 2,4,6-trimethyl-N-((3'-(methylsulfonyl)-4-biphenylyl)methyl)-N-((5-(trifluoromethyl)-2-furanyl)methyl)benzenesulfonamide inhibits the reaction [[the compound results in increased abundance of triphenyltin] which results in increased expression of ABCA1 mRNA] (PMID 35998708)
- 2,4,6-trimethyl-N-((3'-(methylsulfonyl)-4-biphenylyl)methyl)-N-((5-(trifluoromethyl)-2-furanyl)methyl)benzenesulfonamide inhibits the reaction [[the compound results in increased abundance of triphenyltin] which results in increased expression of ABCA1 protein] (PMID 35998708)
- diazepinylbenzoic acid inhibits the reaction [[the compound results in increased abundance of triphenyltin] which results in increased expression of ABCA1 mRNA] (PMID 35998708)
- diazepinylbenzoic acid inhibits the reaction [[the compound results in increased abundance of triphenyltin] which results in increased expression of ABCA1 protein] (PMID 35998708)
- NR1H2 protein affects the reaction [[the compound results in increased abundance of triphenyltin] which results in increased expression of ABCA1 mRNA] (PMID 35998708)
- RXRB protein affects the reaction [[the compound results in increased abundance of triphenyltin] which results in increased expression of ABCA1 mRNA] (PMID 35998708)
- [tributyltin co-treated with [the compound results in increased abundance of triphenyltin]] results in increased expression of ABCA1 protein (PMID 35998708)
- [the compound results in increased abundance of triphenyltin] which results in increased expression of ABCA1 mRNA (PMID 35998708)
- [the compound results in increased abundance of triphenyltin] which results in increased expression of ABCA1 protein (PMID 35998708)
- [the compound results in increased abundance of triphenyltin] which results in increased expression of SREBF1 mRNA (PMID 35998708)
- 2,4,6-trimethyl-N-((3'-(methylsulfonyl)-4-biphenylyl)methyl)-N-((5-(trifluoromethyl)-2-furanyl)methyl)benzenesulfonamide inhibits the reaction [[the compound results in increased abundance of triphenyltin] which results in increased expression of STAR mRNA] (PMID 35998708)
- diazepinylbenzoic acid inhibits the reaction [[the compound results in increased abundance of triphenyltin] which results in increased expression of STAR mRNA] (PMID 35998708)
- [tributyltin co-treated with [the compound results in increased abundance of triphenyltin]] results in increased expression of STAR protein (PMID 35998708)
- [the compound results in increased abundance of triphenyltin] which results in increased expression of STAR mRNA (PMID 35998708)

Effects on cell and tissue processes:
- [the compound results in increased abundance of triphenyltin] which affects progesterone metabolic process, in Theca Cells, Cells, Cultured (PMID 35998708)
- [[the compound results in increased abundance of triphenyltin] which affects progesterone metabolic process] which results in increased abundance of Progesterone, in Theca Cells, Cells, Cultured (PMID 35998708)

Compound: triphenyltin chloride (MeSH C012594)
